# hsa-miR-5584-3p

Organism: Homo sapiens
Source: miRTarBase
Content: experimentally tested microRNA to target interactions; genes are those of the organism named

Repressed targets with strong evidence (1):
- DKK1 (dickkopf Wnt signaling pathway inhibitor 1): Luciferase reporter assay, Western blotting, qRT-PCR, RNA-seq (site CAAAUAUUCUAUAUUGAACUGAA); PMID 38883346

Weak evidence from HITS-CLIP, PMID 19536157 (8):
AIFM2, ATRN, GRK1, PNMA3, RASL11A, SEC62, SYNRG, TMSB4X

Weak evidence from HITS-CLIP, PMID 23313552 (2):
UBQLN1 C1orf52

Weak evidence from HITS-CLIP, PMID 23706177 (1):
UBXN2A

Weak evidence from HITS-CLIP, PMID 23824327 (25):
- MAGEF1 (MAGE family member F1)
- UFD1 (ubiquitin recognition factor in ER associated degradation 1)
- AFF2 (ALF transcription elongation factor 2)
- BZW1 (basic leucine zipper and W2 domains 1)
- ZKSCAN4 (zinc finger with KRAB and SCAN domains 4)
- KNTC1 (kinetochore associated 1)
- SIX3 (SIX homeobox 3)
- ARID2 (AT-rich interaction domain 2)
- BTD (biotinidase)
- WWC2 (WW and C2 domain containing 2)
- CCDC93 (CCC complex scaffolding subunit CCDC93)
- CRISPLD2 (cysteine rich secretory protein LCCL domain containing 2)
- AREL1 (apoptosis resistant E3 ubiquitin protein ligase 1)
- UGT2B28 (UDP glucuronosyltransferase family 2 member B28)
- MTX3 (metaxin 3)
- SMOC1 (SPARC related modular calcium binding 1)
- SH2B3 (SH2B adaptor protein 3)
- TNS1 (tensin 1)
- MAFG (MAF bZIP transcription factor G)
- ZNF175 (zinc finger protein 175)
- YY2 (YY2 transcription factor)
- MAGEB4 (MAGE family member B4)
- CHORDC1 (cysteine and histidine rich domain containing 1)
- MYO18A (myosin XVIIIA)
- SLC22A9 (solute carrier family 22 member 9)

Weak evidence from HITS-CLIP, PMID 27418678 (2):
- EHD3 (EH domain containing 3)
- IFTAP (intraflagellar transport associated protein)

Weak evidence from PAR-CLIP, PMID 20371350 (6):
RANBP1, ANP32E, ZNF286A, IWS1, ZNF286B, ZNF544

Weak evidence from PAR-CLIP, PMID 21572407 (8):
EPHA4, FRAT2, KIF23, KPNA2, SGO1, SYAP1, TMEM117, ZNF264

Weak evidence from PAR-CLIP, PMID 22012620 (4):
- DDI2 (DDI proteasomal shuttling factor 2)
- LRATD2 (LRAT domain containing 2)
- CRIM1 (cysteine rich transmembrane BMP regulator 1)
- LSAMP (limbic system associated membrane protein)

Weak evidence from PAR-CLIP, PMID 22100165 (14):
- TPST2 (tyrosylprotein sulfotransferase 2)
- SH3GLB1 (SH3 domain containing GRB2 like, endophilin B1)
- SUSD5 (sushi domain containing 5)
- SSH2 (slingshot protein phosphatase 2)
- PLPP6 (phospholipid phosphatase 6)
- TRNT1 (tRNA nucleotidyl transferase 1)
- SLC30A10 (solute carrier family 30 member 10)
- TMEM106B (transmembrane protein 106B)
- POFUT3 (protein O-fucosyltransferase 3)
- CCDC80 (coiled-coil domain containing 80)
- SAMD12 (sterile alpha motif domain containing 12)
- FAM120AOS (family with sequence similarity 120 member A opposite strand)
- ACSL6 (acyl-CoA synthetase long chain family member 6)
- CDADC1 (cytidine and dCMP deaminase domain containing 1)

Weak evidence from PAR-CLIP, PMID 23446348 (2):
- DOCK7 (dedicator of cytokinesis 7)
- MTHFD2 (methylenetetrahydrofolate dehydrogenase (NADP+ dependent) 2, methenyltetrahydrofolate cyclohydrolase)

Weak evidence from PAR-CLIP, PMID 23592263 (2):
- DDX6 (DEAD-box helicase 6)
- CDC25A (cell division cycle 25A)

Weak evidence from PAR-CLIP, PMID 27292025 (4):
- H2BC7 (H2B clustered histone 7)
- HLA-DRB1 (major histocompatibility complex, class II, DR beta 1)
- LNPK (lunapark, ER junction formation factor)
- STMP1 (short transmembrane mitochondrial protein 1)
